Methotrexate promotes glucose uptake and lipid oxidation in skeletal muscle via AMPK activation
Methotrexate promotes glucose uptake and lipid oxidation in skeletal muscle via AMPK activation. Sergej Pirkmajer, et al. Diabetes. ;64(2):360-369. PMC5703413, F7

Clearance of AICAR through the de novo purine synthesis pathway limits effectiveness of AICAR as an AMPK activator in skeletal muscle. Co-therapy with AICAR and MTX may overcome these limitations by reducing the threshold for AMPK activation in skeletal muscle. Underlying mechanisms include diminished ZMP clearance and energy deprivation. However, other ATIC-independent mechanisms are likely involved. AICA: 5-aminoimidazole-4-carboxamide, GART: glycinamide ribonucleotide transformylase, IMP: inosine monophosphate, PRPP: 5-phosphoribosyl-1-pyrophosphate.
